Organism: Homo sapiens

Regulation collected from pathway and interaction resources:
1. Signalling regulators without a cited paper, each activates [this gene product]: AKT1, PAK1 [Wang]
2. FOXA1 (Hepatocyte nuclear factor 3-alpha) regulates transcription of [this gene product] [PAZAR, ReMap, DoRothEA confidence B; PMID 21572391]
3. FOXP3 (Forkhead box protein P3) regulates transcription of [this gene product] [HTRIdb; PMID 20554955]
4. STAT6 (Signal transducer and activator of transcription 6) regulates transcription of [this gene product] [PAZAR; PMID 21828071]
5. hsa-miR-135b-5p targets the mRNA of [this gene product] [miRTarBase; PMID 38967961]
6. hsa-miR-210-3p targets the mRNA of [this gene product] [miRTarBase; PMID 23028679]
7. hsa-miR-574-5p targets the mRNA of [this gene product] [miRTarBase; PMID 23133627]
8. Binding partners, no direction known: EXOSC8 [HPRD, SPIKE; PMID 15231747, 17145710]

Intercellular roles and location: intracellular

Target: FOXN3
Identifier: O00409
Protein name: Forkhead box protein N3